A compound

## Properties
  Formula: C8H7NO2
  Exact mass: 149.0477
  Mol weight: 149.15

## Reactions
  this compound + Oxygen <=> Anthranilate + CO2 (R00983, EC 1.13.11.23)

## Pathways
  Tryptophan metabolism (map00380)

This compound is 2,3-Dihydroxyindole.
KEGG compound C02775
Also called: Dihydroxyindole

## Cross-references
  PubChem: 5727
  ChEBI: 17828
  J-GLOBAL: J41.053E
